MNXR206655: reaction in the MetaNetX namespace

Reaction: acetyl-CoA (MNXM1104266) + (2R,6)-dimethylheptanoyl-CoA (MNXM34616) = 3-oxo-4(R),8-dimethyl-nonanoyl-CoA (MNXM1560343) + CoA (MNXM727276)
Mass and charge balanced.
Compounds:
- acetyl-CoA (MNXM1104266; chebi:57288), C23H34N7O17P3S, charge -4, SMILES CC(=O)SCCNC(=O)CCNC(=O)[C@H](O)C(C)(C)COP(=O)([O-])OP(=O)([O-])OC[C@H]1O[C@@H](N2C=NC3=C2N=CN=C3N)[C@H](O)[C@@H]1OP(=O)([O-])[O-]
- (2R,6)-dimethylheptanoyl-CoA (MNXM34616; chebi:86982), C30H48N7O17P3S, charge -4, SMILES CC(C)CCC[C@@H](C)C(=O)SCCNC(=O)CCNC(=O)[C@H](O)C(C)(C)COP(=O)([O-])OP(=O)([O-])OC[C@H]1O[C@@H](N2C=NC3=C2N=CN=C3N)[C@H](O)[C@@H]1OP(=O)([O-])[O-]
- 3-oxo-4(R),8-dimethyl-nonanoyl-CoA (MNXM1560343; vmhM:CE4803), C32H50N7O18P3S, charge -4, SMILES CC(C)CCC[C@H](C)C(=O)CC(=O)SCCN=C([O-])CCN=C([O-])[C@@H](O)C(C)(C)COP(=O)(O)OP(=O)(O)OC[C@@H]1O[C@H](N2C=NC3=C(N)N=CN=C32)[C@@H](O)[C@H]1OP(=O)([O-])[O-]
- CoA (MNXM727276; chebi:57287), C21H32N7O16P3S, charge -4, SMILES CC(C)(COP(=O)([O-])OP(=O)([O-])OC[C@H]1O[C@@H](N2C=NC3=C2N=CN=C3N)[C@H](O)[C@@H]1OP(=O)([O-])[O-])[C@@H](O)C(=O)NCCC(=O)NCCS

The same reaction in each source database:
- VMH RE3189M: Coenzyme A + 3-oxo-4(R),8-dimethyl-nonanoyl-CoA => Acetyl-CoA + 2(R),6-dimethyl-heptanoyl-CoA
